volatile esters biosynthesis (during fruit ripening)

Source: MetaCyc pathway diagram

Identifier: PWY-6801

Processes:
1. butan-1-ol + propanoyl-CoA => coenzyme A + butyl propanoate
   catalysed by: acyl-CoA:alcohol O-acyltransferase
2. benzoyl-CoA + propan-1-ol => coenzyme A + propyl benzoate
   catalysed by: benzoyl-CoA:alcohol benzoyltransferase
3. acetyl-CoA + propan-1-ol => propyl acetate + coenzyme A
   catalysed by: acyl-CoA:alcohol O-acyltransferase
4. ethanol + propanoyl-CoA => ethyl propanoate + coenzyme A
   catalysed by: acyl-CoA:alcohol O-acyltransferase
5. acetyl-CoA + butan-1-ol => coenzyme A + butyl acetate
   catalysed by: Atf1p [membrane]; alcohol acyltransferase; acyl-CoA:alcohol O-acyltransferase
6. benzoyl-CoA + benzyl alcohol => benzylbenzoate + coenzyme A
   catalysed by: benzoyl-CoA:alcohol benzoyltransferase; benzoyl-coenzyme A:benzyl alcohol benzoyltransferase (inhibited by Cu2+, Zn2+, Co2+, Mg2+, Ca2+); benzoyl-CoA:benzyl alcohol/phenylethanol benzoyltransferase
7. butan-1-ol + benzoyl-CoA => coenzyme A + butyl benzoate
   catalysed by: benzoyl-CoA:alcohol benzoyltransferase; benzoyl-CoA:alcohol O-acyltransferase
